Causal activity model. Organism: Mus musculus.

Other statements:
- Nwd2 (occurs in CNS neuron (sensu Vertebrata)) [PMID 36341976]
- Nwd2 (occurs in brain) [PMID 36341976]
- Nwd2 (occurs in hippocampus) [PMID 36341976]
- Nwd2 (occurs in medial habenular nucleus) [PMID 36341976]
- Nwd2 (occurs in piriform cortex) [PMID 36341976]
- Nwd2 (occurs in substantia nigra pars compacta) [PMID 36341976]

Gene products: Nwd2

Model: Nwd2 mouse PMID:36341976